Receptor: KCND2
Organism: Homo sapiens
Protein name: A-type voltage-gated potassium channel KCND2

Ligands in cell-cell communication lists:
1. IL16 (Pro-interleukin-16): listed by Baccin 2019 (via LIANA), CellTalkDB, Cellinker (via LIANA), EMBRACE (via LIANA), LIANA consensus, LRdb, NicheNet v2, OmniPath ligrecextra, Ramilowski 2015, iTALK; literature supported; cytokine; PMID 26198319, 32196115, 10479680
2. Amitriptyline: listed by MetaLinksDB; metabolite inhibition; score 800